EPHA1 (Homo sapiens): relations recorded in Comparative Toxicogenomics Database
This database curates links between chemicals and genes. Its gene-to-gene pairs are inferred by rule, often only because both genes are linked to the same chemical, so the cited papers may not show a direct effect.

EPHA1 has its expression controlled by NOG [PMID 27188386].
EPHA1 is affected by 17beta-estradiol [PMID 12154049]; 5-aza-2'-deoxycytidine [PMID 19277044]; Aflatoxin B2 alpha [PMID 30157460]; Arsenic [PMID 25304211, 32525701]; CGP 52608 [PMID 28238834]; Lactic Acid [PMID 30851411]; N-methyl-4-phenylpyridinium [PMID 12710931]; N-methyl-N'-nitro-N-nitrosoguanidine [PMID 12634122]; Resveratrol [PMID 12154049]; afimoxifene [PMID 12154049]; aflatoxin B1 [PMID 21641981, 22100608, 27153756, 30157460]; all-trans-retinoic acid [PMID 33167477]; antimonite [PMID 32076005]; arsenite(3-) [PMID 32076005]; atrazine [PMID 18585445]; belinostat [PMID 26272509, 27188386]; benzo[a]pyrene [PMID 19770486, 22228805, 27901495, 30157460, 32234424]; benzo[e]pyrene [PMID 30157460]; bisphenol A [PMID 31601247]; bortezomib [PMID 20977926]; caffeine [PMID 35688186]; calcitriol [PMID 21592394]; carbamazepine [PMID 25979313]; copper(II) sulfate [PMID 19549813]; cyclosporin A [PMID 25562108].
EPHA1 is affected by daidzein [PMID 16963248]; dorsomorphin [PMID 27188386]; entinostat [PMID 26272509, 27188386]; fulvestrant [PMID 12154049]; genistein [PMID 16963248]; glycitein [PMID 16963248]; methapyrilene [PMID 30157460]; panobinostat [PMID 27188386]; perfluorononanoic acid [PMID 32588087]; ponatinib [PMID 19878872]; raloxifene hydrochloride [PMID 12154049]; rigosertib [PMID 25472472]; sodium arsenite [PMID 12760830, 29301061]; sunitinib [PMID 31533062]; testosterone [PMID 19693291, 21592394]; trichostatin A [PMID 24935251]; urethane [PMID 28818685]; valproic acid [PMID 23179753, 24383497, 26272509, 27188386, 28001369].
EPHA1 is in a complex with RORA.